Organism: Mus musculus

Receptors in cell-cell communication lists:
1. A2APM2: listed by OmniPath ligrecextra; PMID 10950950, 33961781
2. Egfr (Epidermal growth factor receptor): listed by OmniPath ligrecextra; PMID 16045811
3. G3X8Y8: listed by OmniPath ligrecextra; PMID 19122641, 26711349
4. Itgb1 (Integrin beta-1): listed by OmniPath ligrecextra; PMID 11805102
5. Q792F9: listed by OmniPath ligrecextra; PMID 11083865
6. Sell (L-selectin): listed by OmniPath ligrecextra; PMID 10950950, 10221651, 32196115
7. Selp (P-selectin): listed by OmniPath ligrecextra; PMID 10950950
8. Tlr1 (Toll-like receptor 1): listed by OmniPath ligrecextra; PMID 32196115

Ligand: E0CZC0